dibutyl maleate
Homo sapiens, Comparative Toxicogenomics Database, MeSH C048074

Dibutyl maleate results in increased cleavage of protein:
- CASP3, PARP1, SPTAN1 (PMID 21105742)
